Gentamicin C1 (cpd04817) in ModelSEED biochemistry

formula C21H48N5O7, charge 5, mass 482.0; SMILES C[NH2+][C@@H]1[C@@H](O)[C@@H](O[C@@H]2[C@@H](O)[C@H](O[C@H]3O[C@H]([C@@H](C)[NH2+]C)CC[C@H]3[NH3+])[C@@H]([NH3+])C[C@H]2[NH3+])OC[C@]1(C)O; InChIKey CEAZRRDELHUEMR-CAMVTXANSA-S

Synonyms: gentamycin C1

KEGG C07656; MetaCyc CPD-14213

Formed in:
- H2O [inside] + ATP [inside] + Gentamicin C1 [inside] => ADP [inside] + Phosphate [inside] + H+ [inside] + Gentamicin C1 [outside] (rxn18829, EC 3.6.3.44)
- S-Adenosyl-L-methionine + Gentamicin C2 <=> S-Adenosyl-homocysteine + H+ + Gentamicin C1 (rxn23494, EC 2.1.1.-)